Regulator: MTERF1 (mitochondrial transcription termination factor 1)
Species: Homo sapiens
Database: CollecTRI2
Regulator class: DNA-binding transcription factor
Content: signed links from curated resources and from text mining of abstracts (ExTRI2); counts in brackets are statements of an increase or a decrease

Activated targets (1):
- CCND1 (cyclin D1): ExTRI2; PMID 24777141

Targets with no sign in the literature, given a positive sign by the database's default rules (1):
- MTERF2 (mitochondrial transcription termination factor 2): ExTRI2; PMID 16226716
